OptFlux repository model iCyn731: Methane metabolism
Organism: an organism that the file does not name
4 reactions and 5 genes.
The model file names no subsystems; reactions are grouped by the subsystem or pathway that their identifiers have in BiGG, VMH, KEGG or MetaCyc, so a group may be only a fragment of its pathway.

- H2O + D-fructose-1,6-bisphosphate → H+ + Phosphate + D-fructose-6-phosphate in the cytosol. D-Fructose-1,6-bisphosphate 1-phosphohydrolase (EC 3.1.3.11), encoded by Cyan7425_3429 or Cyan7425_3502.
- D-fructose-1,6-bisphosphate ⇌ Glycerone-phosphate + Glyceraldehyde3-phosphate in the cytosol. D-Fructose-1,6-bisphosphate D-glyceraldehyde-3-phosphate-lyase (EC 4.1.2.13), encoded by Cyan7425_2029.
- H2O + S-Formylglutathione → H+ + Formate + GSH in the cytosol. S-Formylglutathione hydrolase (EC 3.1.2.12), encoded by Cyan7425_0756.
- H2O + (2R)-Phosphosulfolactate → H+ + Phosphate + (2R)-3-Sulfolactate in the cytosol. (R)-2-phospho-3-sulfolactate phosphohydrolase (EC 3.1.3.71), encoded by Cyan7425_0819.